# Ipatasertib
KEGG drug group DG02851

## Members
  D10641  Ipatasertib (USAN/INN)
  D11074  Ipatasertib hydrochloride (JAN)
